lytG-yubF operon
Bacillus subtilis 168, SubtiWiki

Genes in order:
1. lytG (BSU_31120): peptidoglycan N-acetylglucosaminidase
2. yubF (BSU_31110): unknown
